# EbgR regulon

Organism: Aeromonas hydrophila subsp. hydrophila ATCC 7966
Source: RegPrecise 3
Regulator type: Transcription factor
Regulation mode: repressor
Size: 4 genes in 2 operons
Method: comparative genomics reconstruction; positions are relative to the first gene's start codon

Regulated operons:
- ebgA-ebgC-ygjI. Sites: GCTGATTTTAGTAAAATAATC at -326 (score 4.9); CTGATATTTAGTAAATGTTTA at -65 (score 4.8). Genes: ebgA (AHA_0205): Evolved beta-D-galactosidase, alpha subunit; ebgC (AHA_0206): Evolved beta-D-galactosidase, beta subunit; ygjI (AHA_0207): predicted beta-galactoside transporter, AAP family.
- ebgR. Site: GTTTCTTTTAGTAAAAATGCT at -89 (score 4.9). Genes: ebgR (AHA_0204): Evolved beta-D-galactosidase transcriptional repressor, LacI family.

Biological process: Galactosides utilization
Effector: Beta-galactosides
Regulator family: LacI
Regulator locus tag: AHA_0204
Regulog: EbgR - Psychromonadaceae/Aeromonadales
